Organism: Mus musculus
Source: miRTarBase
Content: experimentally tested microRNA to target interactions; genes are those of the organism named

Repressed targets with strong evidence (1):
- Kif3b (kinesin family member 3B): Luciferase reporter assay (site cctcgggttaaacacgtcggccagg); PMID 22962609

microRNA: rno-miR-127-3p
